UDP-3-O-3-hydroxypalmetoyl-D-glucosamine (cpd16114) in ModelSEED biochemistry

BiGG u3hga_HP

Formed in:
- H2O + UDP-3-O--3-hydroxypalmetoyl-N-acetylglucosamine <=> Acetate + UDP-3-O-3-hydroxypalmetoyl-D-glucosamine (rxn11020)
Consumed in:
- R-3-Hydroxyoctadecanoyl-acyl-carrierprotein- + UDP-3-O-3-hydroxypalmetoyl-D-glucosamine <=> H+ + ACP + UDP-2-3-hydroxyoctadecanoyl-3(3-hydroxypalmetoyl)glucosamine (rxn11012)